STX7 (syntaxin 7)
Signalling relations curated in SPIKE. Organism: Homo sapiens.

- Interacts with: VPS18 (IP) [PMID 16189514]; NAPA (IP) [PMID 16189514]; NSF (IP) [PMID 20562859]; STX6 (IP) [PMID 16189514]